GAS5 (SGD:S000005390)
Organism: Saccharomyces cerevisiae S288C
Type: Gene Ontology causal activity model

Annotated activities:
- GAS5 has 1,3-beta-glucanosyltransferase activity [direct assay: PMID 17397106]
- GAS5 acts in (1->3)-beta-D-glucan metabolic process [curator inference: PMID 17397106]
Other statements:
- (1->3)-beta-D-glucan metabolic process
- GAS5 (located in endoplasmic reticulum) [high throughput direct assay: PMID 26928762]
- GAS5 (located in fungal-type cell wall) [direct assay: PMID 15781460]